# Putative phosphonates transport system permease protein phnE (phnE, b4104, UniProt P16683)

Organism: Escherichia coli K-12 MG1655
Location: Cell inner membrane; Multi-pass membrane protein
General function: Involved in transporter activity
Specific function: Part of the binding-protein-dependent transport system for phosphonates; probably responsible for the translocation of the substrate across the membrane

## Reactions
Adenosine triphosphate + Water + DL-O-Phosphoserine => Hydrogen ion + Phosphate + Adenosine diphosphate + DL-O-Phosphoserine + ADP

## Metabolites
3-Aminopropylphosphonate; Adenosine triphosphate; ADP; DL-O-Phosphoserine; Ethylphosphonate; Hydrogen ion; Methylphosphonate; O-Phosphohomoserine; Phenylphosphonate; Phosphate; Phosphonate; Propylphosphonate; Pyrophosphate; Water

## Gene Ontology
Component: cell part; integral to membrane; integral to plasma membrane; intrinsic to membrane; membrane; membrane part
Function: anion transmembrane transporter activity; ion transmembrane transporter activity; organic anion transmembrane transporter activity; phosphonate transmembrane transporter activity; substrate-specific transmembrane transporter activity; transmembrane transporter activity; transporter activity
Process: anion transport; establishment of localization; ion transport; organic anion transport; phosphonate transport; transport

## References
PMID 9278503, PMID 7610040, PMID 2155230, PMID 15919996, PMID 16738553, PMID 1840580